MNXR184910: reaction in the MetaNetX namespace

Reaction: 1,2-di-(9Z,12Z-octadecadienoyl)-sn-glycero-3-phosphocholine + 2 FERRICYTOCHROME-B5 + 2 H2O = 2 FERROCYTOCHROME-B5 + O2 + 1-(9Z)-octadecenoyl-2-(9Z,12Z)-octadecadienoyl-sn-glycero-3-phosphocholine
Not balanced or not checked.
Compounds:
- 1,2-di-(9Z,12Z-octadecadienoyl)-sn-glycero-3-phosphocholine (MNXM6595; chebi:42027), C44H80NO8P, charge 0, SMILES CCCCC/C=C\C/C=C\CCCCCCCC(=O)OC[C@H](COP(=O)([O-])OCC[N+](C)(C)C)OC(=O)CCCCCCC/C=C\C/C=C\CCCCC
- FERRICYTOCHROME-B5 (MNXM726595; seedM:cpd27029), C34H30FeN4O4*, charge -1, SMILES [*][Fe-]123N4C5=CC6=C(C=C)C(C)=C(C=C7C(C)=C(CCC(=O)[O-])C(=[N+]71)[CH+]C1=C(CCC(=O)[O-])C(C)=C(C=C4C(C=C)=C5C)N12)N63
- H2O (WATER; mnx:WATER), H2O, charge 0, SMILES [H]O[H]
- FERROCYTOCHROME-B5 (MNXM726613; seedM:cpd27031), C34H30FeN4O4*, charge -2, SMILES [*][Fe-2]123N4C5=CC6=C(C=C)C(C)=C(C=C7C(C)=C(CCC(=O)[O-])C(=[N+]71)[CH+]C1=C(CCC(=O)[O-])C(C)=C(C=C4C(C=C)=C5C)N12)N63
- O2 (MNXM735438; chebi:15379), O2, charge 0, SMILES O=O
- 1-(9Z)-octadecenoyl-2-(9Z,12Z)-octadecadienoyl-sn-glycero-3-phosphocholine (MNXM7973; chebi:74670), C44H82NO8P, charge 0, SMILES CCCCC/C=C\C/C=C\CCCCCCCC(=O)O[C@H](COC(=O)CCCCCCC/C=C\CCCCCCCC)COP(=O)([O-])OCC[N+](C)(C)C

The same reaction in each source database:
- ModelSEED rxn43005: O2 + 2 H+ + 1-(9Z-octadecenoyl)-2-(9Z,12Z-octadecadienoyl)-sn-glycero-3-phosphocholine + 2 FERROCYTOCHROME-B5 = 2 H2O + 1,2-(9Z,12Z-octadecadienoyl)-sn-glycero-3-phosphocholine + 2 FERRICYTOCHROME-B5
